sodium arsenite (part 34 of 66)
Homo sapiens, Comparative Toxicogenomics Database, MeSH C017947

- [sodium arsenite results in increased abundance of Arsenic] which results in decreased expression of NHSL2 mRNA (PMID 39836092)
- [sodium arsenite results in increased abundance of Arsenic] which results in decreased expression of NHSL3 mRNA (PMID 39836092)
- [[sodium arsenite results in increased abundance of Arsenic] co-treated with [manganese chloride results in increased abundance of Manganese]] results in decreased expression of NIBAN1 mRNA (PMID 39836092)
- [sodium arsenite results in increased abundance of Arsenic] which results in decreased expression of NIBAN1 mRNA (PMID 39836092)
- [sodium arsenite co-treated with lead acetate] results in increased expression of NID1 protein (PMID 38072110)
- [[sodium arsenite results in increased abundance of Arsenic] co-treated with [manganese chloride results in increased abundance of Manganese]] results in decreased expression of NID1 mRNA (PMID 39836092)
- [[sodium arsenite results in increased abundance of Arsenic] co-treated with [manganese chloride results in increased abundance of Manganese]] results in increased expression of NIFK mRNA (PMID 39836092)
- [sodium arsenite results in increased abundance of Arsenic] which results in increased expression of NIFK mRNA (PMID 39836092)
- [[sodium arsenite results in increased abundance of Arsenic] co-treated with [manganese chloride results in increased abundance of Manganese]] results in increased expression of NIP7 mRNA (PMID 39836092)
- [sodium arsenite results in increased abundance of Arsenic] which results in increased expression of NIP7 mRNA (PMID 39836092)
- [sodium arsenite results in increased abundance of Arsenic] which results in increased expression of NIPAL1 mRNA (PMID 39836092)
- [sodium arsenite results in increased abundance of Arsenic] which results in decreased expression of NIPSNAP1 mRNA (PMID 39836092)
- [[sodium arsenite results in increased abundance of Arsenic] co-treated with [manganese chloride results in increased abundance of Manganese]] results in decreased expression of NIPSNAP2 mRNA (PMID 39836092)
- [sodium arsenite results in increased abundance of Arsenic] which results in decreased expression of NIPSNAP2 mRNA (PMID 39836092)
- [sodium arsenite co-treated with Tretinoin] results in decreased expression of NIT1 protein (PMID 39571964)
- [sodium arsenite results in increased abundance of Arsenic] which results in decreased expression of NIT1 mRNA (PMID 39836092)
- [[sodium arsenite results in increased abundance of Arsenic] co-treated with [manganese chloride results in increased abundance of Manganese]] results in increased expression of NKAIN1 mRNA (PMID 39836092)
- [sodium arsenite results in increased abundance of Arsenic] which results in increased expression of NKAIN1 mRNA (PMID 39836092)
- [[sodium arsenite results in increased abundance of Arsenic] co-treated with [manganese chloride results in increased abundance of Manganese]] results in increased expression of NKD2 mRNA (PMID 39836092)
- [sodium arsenite results in increased abundance of Arsenic] which results in increased expression of NKD2 mRNA (PMID 39836092)
- [sodium arsenite results in increased abundance of Arsenic] which results in increased expression of NKIRAS1 mRNA (PMID 39836092)
- [sodium arsenite results in increased abundance of Arsenic] which results in increased expression of NKIRAS2 mRNA (PMID 39836092)
- [[sodium arsenite results in increased abundance of Arsenic] co-treated with [manganese chloride results in increased abundance of Manganese]] results in increased expression of NKX3-1 mRNA (PMID 39836092)
- [sodium arsenite results in increased abundance of Arsenic] which results in increased expression of NKX3-1 mRNA (PMID 39836092)
- [[sodium arsenite results in increased abundance of Arsenic] co-treated with [manganese chloride results in increased abundance of Manganese]] results in increased expression of NLN mRNA (PMID 39836092)
- [sodium arsenite results in increased abundance of Arsenic] which results in increased expression of NLN mRNA (PMID 39836092)
- [sodium arsenite results in increased abundance of Arsenic] which results in decreased expression of NLRP1 mRNA (PMID 39836092)
- bafilomycin A1 inhibits the reaction [[sodium arsenite results in increased abundance of Arsenic] which results in decreased expression of NLRP3 protein] (PMID 32645460)
- Matrines inhibits the reaction [sodium arsenite results in increased expression of NLRP3 protein] (PMID 39201564)
- SOCS1 protein inhibits the reaction [sodium arsenite results in increased expression of NLRP3 mRNA] (PMID 38689138)
- SOCS1 protein inhibits the reaction [sodium arsenite results in increased expression of NLRP3 protein] (PMID 38689138)
- [sodium arsenite results in increased abundance of Arsenic] which results in decreased expression of NLRP3 protein (PMID 32645460)
- [sodium arsenite results in increased abundance of Arsenic] which results in increased expression of NLRP3 mRNA (PMID 38056122)
- [sodium arsenite results in increased abundance of Arsenic] which results in increased expression of NLRP3 protein (PMID 38056122)
- sodium arsenite results in decreased expression of and results in increased activity of NMD3 protein (PMID 30528433)
- [[sodium arsenite results in increased abundance of Arsenic] co-treated with [manganese chloride results in increased abundance of Manganese]] results in increased expression of NMD3 mRNA (PMID 39836092)
- [sodium arsenite results in increased abundance of Arsenic] which results in increased expression of NMD3 mRNA (PMID 39836092)
- [sodium arsenite co-treated with lead acetate] results in increased expression of NME4 protein (PMID 38072110)
- [sodium arsenite results in increased abundance of Arsenic] which results in increased expression of NME4 mRNA (PMID 39836092)
- [sodium arsenite results in increased abundance of Arsenic] which results in increased expression of NMNAT1 mRNA (PMID 39836092)
- [[sodium arsenite results in increased abundance of Arsenic] co-treated with [manganese chloride results in increased abundance of Manganese]] results in decreased expression of NMNAT2 mRNA (PMID 39836092)
- sodium arsenite inhibits the reaction [NMT1 protein binds to Ribonucleotides] (PMID 30528433)
- sodium arsenite results in decreased expression of and results in increased activity of NMT1 protein (PMID 30528433)
- [[sodium arsenite results in increased abundance of Arsenic] co-treated with [manganese chloride results in increased abundance of Manganese]] results in decreased expression of NMT2 mRNA (PMID 39836092)
- [[sodium arsenite results in increased abundance of Arsenic] co-treated with [manganese chloride results in increased abundance of Manganese]] results in increased expression of NOB1 mRNA (PMID 39836092)
- [sodium arsenite results in increased abundance of Arsenic] which results in increased expression of NOB1 mRNA (PMID 39836092)
- [[sodium arsenite results in increased abundance of Arsenic] co-treated with [manganese chloride results in increased abundance of Manganese]] results in increased expression of NOC3L mRNA (PMID 39836092)
- [sodium arsenite results in increased abundance of Arsenic] which results in increased expression of NOC3L mRNA (PMID 39836092)
- [[sodium arsenite results in increased abundance of Arsenic] co-treated with [manganese chloride results in increased abundance of Manganese]] results in increased expression of NOC4L mRNA (PMID 39836092)
- [sodium arsenite results in increased abundance of Arsenic] which results in increased expression of NOCT mRNA (PMID 39836092)
- [sodium arsenite co-treated with monoisoamyl-2,3-dimercaptosuccinate] results in decreased expression of NODAL mRNA (PMID 19615344)
- [[sodium arsenite results in increased abundance of Arsenic] co-treated with [manganese chloride results in increased abundance of Manganese]] results in increased expression of NOL11 mRNA (PMID 39836092)
- [sodium arsenite results in increased abundance of Arsenic] which results in increased expression of NOL4L mRNA (PMID 39836092)
- [[sodium arsenite results in increased abundance of Arsenic] co-treated with [manganese chloride results in increased abundance of Manganese]] results in increased expression of NOL6 mRNA (PMID 39836092)
- [sodium arsenite results in increased abundance of Arsenic] which results in increased expression of NOL6 mRNA (PMID 39836092)
- [[sodium arsenite results in increased abundance of Arsenic] co-treated with [manganese chloride results in increased abundance of Manganese]] results in increased expression of NOL8 mRNA (PMID 39836092)
- [sodium arsenite results in increased abundance of Arsenic] which results in increased expression of NOL8 mRNA (PMID 39836092)
- [sodium arsenite results in increased abundance of Arsenic] which results in increased expression of NOL9 mRNA (PMID 39836092)
- [sodium arsenite co-treated with Tretinoin] results in increased expression of NOLC1 protein (PMID 39571964)
- [[sodium arsenite results in increased abundance of Arsenic] co-treated with [manganese chloride results in increased abundance of Manganese]] results in increased expression of NOLC1 mRNA (PMID 39836092)
- [sodium arsenite results in increased abundance of Arsenic] which results in increased expression of NOLC1 mRNA (PMID 39836092)
- sodium arsenite promotes the reaction [NONO protein binds to Ribonucleotides] (PMID 30528433)
- [[sodium arsenite results in increased abundance of Arsenic] co-treated with [manganese chloride results in increased abundance of Manganese]] results in increased expression of NOP16 mRNA (PMID 39836092)
- [sodium arsenite results in increased abundance of Arsenic] which results in increased expression of NOP16 mRNA (PMID 39836092)
- [[sodium arsenite results in increased abundance of Arsenic] co-treated with [manganese chloride results in increased abundance of Manganese]] results in increased expression of NOP2 mRNA (PMID 39836092)
- [sodium arsenite results in increased abundance of Arsenic] which results in increased expression of NOP2 mRNA (PMID 39836092)
- [[sodium arsenite results in increased abundance of Arsenic] co-treated with [manganese chloride results in increased abundance of Manganese]] results in increased expression of NOPCHAP1 mRNA (PMID 39836092)
- [sodium arsenite results in increased abundance of Arsenic] which results in increased expression of NOPCHAP1 mRNA (PMID 39836092)
- sodium arsenite results in increased expression of and affects the splicing of NOSTRIN mRNA (PMID 25879800)
- sodium arsenite inhibits the reaction [U 0126 results in increased activity of NOTCH1 protein] (PMID 23566955)
- [sodium arsenite co-treated with monoisoamyl-2,3-dimercaptosuccinate] results in decreased expression of NOTCH2 mRNA (PMID 19615344)
- Matrines inhibits the reaction [sodium arsenite results in increased expression of NOX2 protein] (PMID 39201564)
- NOX4 promotes the reaction [sodium arsenite results in increased abundance of Superoxides] (PMID 26535918)
- sodium arsenite results in decreased expression of and affects the splicing of NPAS2 mRNA (PMID 25879800)
- [sodium arsenite results in increased abundance of Arsenic] which results in decreased expression of NPEPPS mRNA (PMID 39836092)
- sodium arsenite results in decreased expression of and affects the splicing of NPFFR2 mRNA (PMID 25879800)
- [sodium arsenite results in increased abundance of Arsenic] which results in decreased expression of NPM1 mRNA (PMID 39836092)
- [[sodium arsenite results in increased abundance of Arsenic] co-treated with [manganese chloride results in increased abundance of Manganese]] results in increased expression of NPR3 mRNA (PMID 39836092)
- [sodium arsenite results in increased abundance of Arsenic] which results in increased expression of NPR3 mRNA (PMID 39836092)
- [sodium arsenite co-treated with Tretinoin] results in increased expression of NPY protein (PMID 39571964)
- Calcitriol promotes the reaction [sodium arsenite results in increased expression of NQO1 protein] (PMID 37968493)
- NQO1 gene polymorphism affects the susceptibility to sodium arsenite (PMID 25395496)
- [sodium arsenite co-treated with 2-tert-butylhydroquinone] results in increased expression of NQO1 mRNA (PMID 26878773)
- [sodium arsenite co-treated with 2-tert-butylhydroquinone] results in increased expression of NQO1 protein (PMID 26878773)
- [sodium arsenite co-treated with Tretinoin] results in increased expression of NQO1 protein (PMID 39571964)
- [[sodium arsenite results in increased abundance of Arsenic] co-treated with [manganese chloride results in increased abundance of Manganese]] results in increased expression of NQO1 mRNA (PMID 39836092)
- [sodium arsenite results in increased abundance of Arsenic] which results in increased expression of NQO1 mRNA (PMID 33434570, 39836092)
- [sodium arsenite results in increased abundance of Arsenic] which results in increased expression of NQO1 protein (PMID 32188015, 33434570)
- [sodium arsenite results in increased abundance of arsenite] which results in increased expression of NQO1 mRNA (PMID 31781319, 32076005)
- SQSTM1 protein affects the reaction [[sodium arsenite results in increased abundance of arsenite] which results in increased expression of NQO1 mRNA] (PMID 31781319)
- SQSTM1 protein promotes the reaction [sodium arsenite results in increased expression of NQO1 mRNA] (PMID 28125038)
- VDR protein affects the reaction [sodium arsenite results in increased expression of NQO1 protein] (PMID 37968493)
- [sodium arsenite results in increased abundance of Arsenic] which results in increased expression of NR1D1 mRNA (PMID 39836092)
- [[sodium arsenite results in increased abundance of Arsenic] co-treated with [manganese chloride results in increased abundance of Manganese]] results in increased expression of NR1H2 mRNA (PMID 39836092)
- sodium arsenite inhibits the reaction [Rifampin results in increased activity of NR1I2 protein] (PMID 15833926)
- [[sodium arsenite results in increased abundance of Arsenic] co-treated with [manganese chloride results in increased abundance of Manganese]] results in decreased expression of NR2C1 mRNA (PMID 39836092)
- [sodium arsenite results in increased abundance of Arsenic] which results in decreased expression of NR2C1 mRNA (PMID 39836092)
- [[sodium arsenite results in increased abundance of Arsenic] co-treated with [manganese chloride results in increased abundance of Manganese]] results in decreased expression of NR2C2 mRNA (PMID 39836092)
- [[sodium arsenite results in increased abundance of Arsenic] co-treated with [manganese chloride results in increased abundance of Manganese]] results in increased expression of NR2C2AP mRNA (PMID 39836092)
- [sodium arsenite results in increased abundance of Arsenic] which results in decreased expression of NR2F6 mRNA (PMID 39836092)
- [[sodium arsenite results in increased abundance of Arsenic] co-treated with [manganese chloride results in increased abundance of Manganese]] results in increased expression of NR4A1 mRNA (PMID 39836092)
- [sodium arsenite results in increased abundance of Arsenic] which results in increased expression of NR4A1 mRNA (PMID 39836092)
- [[sodium arsenite results in increased abundance of Arsenic] co-treated with [manganese chloride results in increased abundance of Manganese]] results in increased expression of NRBF2 mRNA (PMID 39836092)
- [sodium arsenite results in increased abundance of Arsenic] which results in decreased expression of NREP mRNA (PMID 39836092)
- [sodium arsenite results in increased abundance of Arsenic] which results in decreased expression of NRF1 mRNA (PMID 39836092)
- [[sodium arsenite results in increased abundance of Arsenic] co-treated with [manganese chloride results in increased abundance of Manganese]] results in decreased expression of NRG1 mRNA (PMID 39836092)
- [sodium arsenite results in increased abundance of Arsenic] which results in decreased expression of NRG1 mRNA (PMID 39836092)
- [sodium arsenite co-treated with Tretinoin] results in increased expression of NRGN protein (PMID 39571964)
- [[sodium arsenite results in increased abundance of Arsenic] co-treated with [manganese chloride results in increased abundance of Manganese]] results in increased expression of NRIP3 mRNA (PMID 39836092)
- [sodium arsenite results in increased abundance of Arsenic] which results in increased expression of NRIP3 mRNA (PMID 39836092)
- [[sodium arsenite results in increased abundance of Arsenic] co-treated with [manganese chloride results in increased abundance of Manganese]] results in increased expression of NRK mRNA (PMID 39836092)
- [sodium arsenite results in increased abundance of Arsenic] which results in decreased expression of NRM mRNA (PMID 39836092)
- [[sodium arsenite results in increased abundance of Arsenic] co-treated with [manganese chloride results in increased abundance of Manganese]] results in decreased expression of NRP1 mRNA (PMID 39836092)
- [sodium arsenite results in increased abundance of Arsenic] which results in decreased expression of NRP1 mRNA (PMID 39836092)
- [sodium arsenite results in increased abundance of Arsenic] which results in increased expression of NRSN2 mRNA (PMID 39836092)
- [sodium arsenite results in increased abundance of Arsenic] which results in increased expression of NRSN2-AS1 mRNA (PMID 39836092)
- [[sodium arsenite results in increased abundance of Arsenic] co-treated with [manganese chloride results in increased abundance of Manganese]] results in decreased expression of NRXN3 mRNA (PMID 39836092)
- [sodium arsenite results in increased abundance of Arsenic] which results in decreased expression of NRXN3 mRNA (PMID 39836092)
- [sodium arsenite results in increased abundance of Arsenic] which results in increased expression of NSFL1C mRNA (PMID 39836092)
- [sodium arsenite co-treated with Tretinoin] results in increased expression of NSG2 protein (PMID 39571964)
- [sodium arsenite results in increased abundance of Arsenic] which results in decreased expression of NSL1 mRNA (PMID 39836092)
- [[sodium arsenite results in increased abundance of Arsenic] co-treated with [manganese chloride results in increased abundance of Manganese]] results in increased expression of NSMCE1 mRNA (PMID 39836092)
- [sodium arsenite co-treated with lead acetate] results in decreased expression of NSUN2 protein (PMID 38072110)
- [[sodium arsenite results in increased abundance of Arsenic] co-treated with [manganese chloride results in increased abundance of Manganese]] results in increased expression of NSUN2 mRNA (PMID 39836092)
- [sodium arsenite results in increased abundance of Arsenic] which results in increased expression of NSUN2 mRNA (PMID 39836092)
- [sodium arsenite co-treated with Tretinoin] results in increased expression of NT5C protein (PMID 39571964)
- [sodium arsenite results in increased abundance of Arsenic] which results in decreased expression of NT5DC2 mRNA (PMID 39836092)
- [[sodium arsenite results in increased abundance of Arsenic] co-treated with [manganese chloride results in increased abundance of Manganese]] results in decreased expression of NT5DC3 mRNA (PMID 39836092)
- [sodium arsenite results in increased abundance of Arsenic] which results in decreased expression of NT5DC3 mRNA (PMID 39836092)
- [sodium arsenite co-treated with Cadmium Chloride co-treated with chromic oxide co-treated with chromous chloride co-treated with lead acetate] results in increased expression of NTHL1 mRNA (PMID 12634122)
- [[sodium arsenite results in increased abundance of Arsenic] co-treated with [manganese chloride results in increased abundance of Manganese]] results in decreased expression of NUCB1 mRNA (PMID 39836092)
- [sodium arsenite results in increased abundance of Arsenic] which results in decreased expression of NUCB1 mRNA (PMID 39836092)
- [[sodium arsenite results in increased abundance of Arsenic] co-treated with [manganese chloride results in increased abundance of Manganese]] results in increased expression of NUDCD1 mRNA (PMID 39836092)
- [sodium arsenite results in increased abundance of Arsenic] which results in increased expression of NUDCD1 mRNA (PMID 39836092)
- [[sodium arsenite results in increased abundance of Arsenic] co-treated with [manganese chloride results in increased abundance of Manganese]] results in decreased expression of NUDCD3 mRNA (PMID 39836092)
- [sodium arsenite results in increased abundance of Arsenic] which results in decreased expression of NUDCD3 mRNA (PMID 39836092)
- [[sodium arsenite results in increased abundance of Arsenic] co-treated with [manganese chloride results in increased abundance of Manganese]] results in increased expression of NUDT15 mRNA (PMID 39836092)
- sodium arsenite results in decreased expression of and affects the splicing of NUDT8 mRNA (PMID 25879800)
- [sodium arsenite results in increased abundance of Arsenic] which results in increased expression of NUFIP1 mRNA (PMID 39836092)
- [sodium arsenite results in increased abundance of Arsenic] which results in increased expression of NUFIP2 mRNA (PMID 39836092)
- [[sodium arsenite results in increased abundance of Arsenic] co-treated with [manganese chloride results in increased abundance of Manganese]] results in decreased expression of NUMA1 mRNA (PMID 39836092)
- [sodium arsenite results in increased abundance of Arsenic] which results in decreased expression of NUMA1 mRNA (PMID 39836092)
- [[sodium arsenite results in increased abundance of Arsenic] co-treated with [manganese chloride results in increased abundance of Manganese]] results in increased expression of NUMBL mRNA (PMID 39836092)
- [sodium arsenite results in increased abundance of Arsenic] which results in increased expression of NUMBL mRNA (PMID 39836092)
- [sodium arsenite results in increased abundance of Arsenic] which results in increased expression of NUP107 mRNA (PMID 39836092)
- [sodium arsenite co-treated with Tretinoin] results in increased expression of NUP153 protein (PMID 39571964)
- [[sodium arsenite results in increased abundance of Arsenic] co-treated with [manganese chloride results in increased abundance of Manganese]] results in increased expression of NUP153 mRNA (PMID 39836092)
- [sodium arsenite results in increased abundance of Arsenic] which results in increased expression of NUP153 mRNA (PMID 39836092)
- [sodium arsenite results in increased abundance of Arsenic] which results in decreased expression of NUP155 mRNA (PMID 39836092)
- [[sodium arsenite results in increased abundance of Arsenic] co-treated with [manganese chloride results in increased abundance of Manganese]] results in decreased expression of NUP188 mRNA (PMID 39836092)
- [sodium arsenite results in increased abundance of Arsenic] which results in decreased expression of NUP188 mRNA (PMID 39836092)
- [sodium arsenite results in increased abundance of Arsenic] which results in decreased expression of NUP205 mRNA (PMID 39836092)
- [[sodium arsenite results in increased abundance of Arsenic] co-treated with [manganese chloride results in increased abundance of Manganese]] results in decreased expression of NUP210 mRNA (PMID 39836092)
- [sodium arsenite results in increased abundance of Arsenic] which results in decreased expression of NUP210 mRNA (PMID 39836092)
- [[sodium arsenite results in increased abundance of Arsenic] co-treated with [manganese chloride results in increased abundance of Manganese]] results in increased expression of NUP43 mRNA (PMID 39836092)
- [sodium arsenite results in increased abundance of Arsenic] which results in increased expression of NUP50 mRNA (PMID 39836092)
- [sodium arsenite results in increased abundance of Arsenic] which results in increased expression of NUP58 mRNA (PMID 39836092)
- [sodium arsenite results in increased abundance of Arsenic] which results in increased expression of NUPR1 mRNA (PMID 39836092)
- [sodium arsenite results in increased abundance of arsenite] which results in increased expression of NUPR1 mRNA (PMID 32076005)
- [sodium arsenite results in increased abundance of Arsenic] which results in decreased expression of NUSAP1 mRNA (PMID 39836092)
- [[sodium arsenite results in increased abundance of Arsenic] co-treated with [manganese chloride results in increased abundance of Manganese]] results in increased expression of NXF1 mRNA (PMID 39836092)
- [sodium arsenite results in increased abundance of Arsenic] which results in increased expression of NXF1 mRNA (PMID 39836092)
- [sodium arsenite results in increased abundance of Arsenic] which results in increased expression of NXT1 mRNA (PMID 39836092)
- [[sodium arsenite results in increased abundance of Arsenic] co-treated with [manganese chloride results in increased abundance of Manganese]] results in decreased expression of NYNRIN mRNA (PMID 39836092)
- [sodium arsenite results in increased abundance of Arsenic] which results in decreased expression of NYNRIN mRNA (PMID 39836092)
- [sodium arsenite results in increased abundance of Arsenic] which results in decreased expression of OAF mRNA (PMID 39836092)
- [sodium arsenite results in increased abundance of Arsenic] which results in decreased expression of OAS3 mRNA (PMID 39836092)
- [[sodium arsenite results in increased abundance of Arsenic] co-treated with [manganese chloride results in increased abundance of Manganese]] results in decreased expression of OBSL1 mRNA (PMID 39836092)
- [sodium arsenite results in increased abundance of Arsenic] which results in decreased expression of OBSL1 mRNA (PMID 39836092)
- ferulic acid inhibits the reaction [[sodium arsenite results in increased abundance of Arsenic] which results in decreased expression of OCLN protein] (PMID 38881217)
- sodium arsenite affects the phosphorylation of and results in increased expression of OCLN protein (PMID 24349408)
- [sodium arsenite results in increased abundance of Arsenic] which results in decreased expression of OCLN protein (PMID 38881217)
- [sodium arsenite results in increased abundance of Arsenic] which results in increased expression of OGFR mRNA (PMID 39836092)
- [[sodium arsenite results in increased abundance of Arsenic] co-treated with [manganese chloride results in increased abundance of Manganese]] results in decreased expression of OGFRL1 mRNA (PMID 39836092)
- [sodium arsenite results in increased abundance of Arsenic] which results in decreased expression of OGFRL1 mRNA (PMID 39836092)
- [2,2',4,4'-tetrabromodiphenyl ether co-treated with [sodium arsenite results in increased abundance of Arsenic]] results in decreased expression of OGG1 mRNA (PMID 39922519)
- Ascorbic Acid inhibits the reaction [sodium arsenite results in decreased expression of OGG1 protein] (PMID 33388378)
- Ascorbic Acid inhibits the reaction [sodium arsenite results in increased methylation of OGG1 promoter] (PMID 33388378)
- epigallocatechin gallate inhibits the reaction [sodium arsenite results in increased expression of OGG1 mRNA] (PMID 38146662)
- sodium arsenite results in decreased expression of and results in decreased activity of OGG1 protein (PMID 12359242)
- TET1 protein inhibits the reaction [sodium arsenite results in decreased expression of OGG1 protein] (PMID 33388378)
- TET1 protein inhibits the reaction [sodium arsenite results in increased methylation of OGG1 promoter] (PMID 33388378)
- TET2 protein inhibits the reaction [sodium arsenite results in decreased expression of OGG1 protein] (PMID 33388378)
- TET2 protein inhibits the reaction [sodium arsenite results in increased methylation of OGG1 promoter] (PMID 33388378)
- [[sodium arsenite results in increased abundance of Arsenic] co-treated with [manganese chloride results in increased abundance of Manganese]] results in decreased expression of OIP5 mRNA (PMID 39836092)
- [[sodium arsenite results in increased abundance of Arsenic] co-treated with [manganese chloride results in increased abundance of Manganese]] results in decreased expression of OLR1 mRNA (PMID 39836092)
- [sodium arsenite results in increased abundance of Arsenic] which results in decreased expression of OLR1 mRNA (PMID 39836092)
- [sodium arsenite results in increased abundance of Arsenic] which results in increased expression of OPA1 mRNA (PMID 39836092)
- [[sodium arsenite results in increased abundance of Arsenic] co-treated with [manganese chloride results in increased abundance of Manganese]] results in decreased expression of ORAI2 mRNA (PMID 39836092)
- [sodium arsenite results in increased abundance of Arsenic] which results in decreased expression of ORAI2 mRNA (PMID 39836092)
- [sodium arsenite results in increased abundance of Arsenic] which results in decreased expression of ORMDL2 mRNA (PMID 39836092)
- [[sodium arsenite results in increased abundance of Arsenic] co-treated with [manganese chloride results in increased abundance of Manganese]] results in decreased expression of OSBPL10 mRNA (PMID 39836092)
- [sodium arsenite results in increased abundance of Arsenic] which results in decreased expression of OSBPL10 mRNA (PMID 39836092)
- [[sodium arsenite results in increased abundance of Arsenic] co-treated with [manganese chloride results in increased abundance of Manganese]] results in decreased expression of OSBPL3 mRNA (PMID 39836092)
- [sodium arsenite results in increased abundance of Arsenic] which results in decreased expression of OSBPL3 mRNA (PMID 39836092)
- [sodium arsenite results in increased abundance of Arsenic] which results in increased expression of OSBPL6 mRNA (PMID 39836092)
- [[sodium arsenite results in increased abundance of Arsenic] co-treated with [manganese chloride results in increased abundance of Manganese]] results in decreased expression of OSBPL9 mRNA (PMID 39836092)
- [sodium arsenite results in increased abundance of arsenite] inhibits the reaction [OSM protein results in increased phosphorylation of STAT1 protein] (PMID 32076005)
